# SLC7A1
Organism: Homo sapiens
Identifier: P30825
Protein name: High affinity cationic amino acid transporter 1

Regulation collected from pathway and interaction resources:
1. EIF2AK3 (Eukaryotic translation initiation factor 2-alpha kinase 3) activates SLC7A1 [SPIKE; PMID 19029953]
2. AR (Androgen receptor) regulates transcription of SLC7A1 [HTRIdb; PMID 20610535]
3. NRIP1 (Nuclear receptor-interacting protein 1) induces transcription of SLC7A1 [TRRUST; PMID 17056252]
4. hsa-miR-122a;hsa-miR-122 targets the mRNA of SLC7A1 [miRTarBase; PMID 16777601, 17179747, 19296470]
5. Binding partners, no direction known: CD40 [HuRI, IntAct; PMID 32296183]; COMT [HuRI, IntAct; PMID 32296183]; FATE1 [HuRI, IntAct; PMID 25416956, 32296183]; SACM1L [HuRI, IntAct; PMID 32296183]; STIM1 [HuRI, IntAct; PMID 32296183]; YIPF4 [HuRI, IntAct; PMID 32296183]

Intercellular roles and location: cell surface, extracellular, plasma membrane, receptor, transmembrane, transporter